Regulon: HupB regulon
Organism: Mycobacterium tuberculosis H37Rv
Source: CollecTF
Regulator gene: P9WMK7, DNA-binding protein HU

Activated targets (1):
- hupB (Rv2986c), DNA-binding protein HU: site CAGTGAAATT at NC_000962.3:3343910-3343919, DNAse footprinting, EMSA, qRT-PCR [RNA], PMID 24858079
